Organism: Desulforamulus reducens (strain ATCC BAA-1160 / DSM 100696 / MI-1) (Desulfotomaculum reducens)

Member: Cobalt transport protein CbiM, gene cbiM (Dred_2731), UniProt A4J832
  Location: Cell membrane; Multi-pass membrane protein
  Function: Part of the energy-coupling factor (ECF) transporter complex CbiMNOQ involved in cobalt import.
  Evidence for the pathway: by sequence model
Member: Cobyric acid synthase, gene cobQ (Dred_2705), UniProt A4J806
  Function: Catalyzes amidations at positions B, D, E, and G on adenosylcobyrinic A,C-diamide. NH(2) groups are provided by glutamine, and one molecule of ATP is hydrogenolyzed for each amidation.
  Evidence for the pathway: by sequence model

Sub-pathway: adenosylcobalamin from cob(II)yrinate a,c-diamide
Step 7 of 7: Adenosylcobinamide-GDP ribazoletransferase, gene cobS (Dred_2703), UniProt A4J804, EC 2.7.8.26
  alpha-ribazole + adenosylcob(III)inamide-GDP = adenosylcob(III)alamin + GMP + H(+) [RHEA:16049]
  alpha-ribazole 5'-phosphate + adenosylcob(III)inamide-GDP = adenosylcob(III)alamin 5'-phosphate + GMP + H(+) [RHEA:23560]
  Cofactors: Mg(2+)
  Location: Cell membrane; Multi-pass membrane protein
  Evidence for the pathway: by sequence model

Pathway: adenosylcobalamin biosynthesis (cofactor biosynthesis) in Desulforamulus reducens (strain ATCC BAA-1160 / DSM 100696 / MI-1) (Desulfotomaculum reducens).
